glucosylglycerate biosynthesis II

Source: MetaCyc pathway diagram

Identifier: PWY-6685

Processes:
1. ADP-α-D-glucose + D-glycerate => 2-O-(α-D-glucopyranosyl)-D-glycerate + H+ + ADP
   catalysed by: Ggs (inhibited by Zn2+); Ggs
